ENP1 (SGD:S000000451)
Organism: Saccharomyces cerevisiae S288C
Type: Gene Ontology causal activity model

Annotated activities:
- ENP1 acts in endonucleolytic cleavage in ITS1 to separate SSU-rRNA from 5.8S rRNA and LSU-rRNA from tricistronic rRNA transcript (SSU-rRNA, 5.8S rRNA, LSU-rRNA) [mutant phenotype: PMID 15590835]
- ENP1 acts in rRNA processing [physical interaction: PMID 12527778]
- ENP1 acts in poly(A)+ mRNA export from nucleus [mutant phenotype: PMID 27385342]
- ENP1 has snoRNA binding [direct assay: PMID 12527778]
Other statements:
- ENP1 (located in cytoplasm) [direct assay: PMID 12150911]
- ENP1 (located in nucleolus) [direct assay: PMID 12150911]
- ENP1 (located in nucleus) [direct assay: PMID 9034325]
- ENP1 (part of 90S preribosome) [high throughput direct assay: PMID 12150911]
- ENP1 (part of preribosome, small subunit precursor) [direct assay: PMID 16738661]